L-serine ammonia-lyase (EC 4.3.1.17): catalytic mechanism

L-serine ammonia-lyase is a PLP dependent enzyme that catalyses the elimination of ammonia from L-serine.
Reference protein: L-serine dehydratase/L-threonine deaminase, Sds (P09367) of Rattus norvegicus (Rat)
Reaction: L-serine zwitterion (CHEBI:33384) => pyruvate (CHEBI:15361) + ammonium (CHEBI:28938)

Mechanism proposal 1 (rating 3 of 3): This PLP-depenedent reaction occurs via the initial elimination of water to form an enamine intermediate. This intermediate then undergoes tautomerisation to an imine form and finally the C-N bond is hydrolysed. This final step can occur spontaneously (as shown here), but it can also be catalysed by EC 3.5.99.10, 2-iminobutanoate/2-iminopropanoate deaminase.
Step 1. The phosphate of the PLP deprotonates the amine of L-serine, which in turn attacks the PLP cofactor in a nucleophilic addition and the bound Lys41 deprotonates the newly attached amine. This is the first step of the transaldimination reaction.
Step 2. The secondary amine that results from the initial attack initiates an elimination of the covalently bound lysine, resulting in free PLP and lysine in a neutral state. Final step of the transaldimination reaction.
Step 3. Lys41 deprotonates the CA of the covalently bound L-serine, eliminating the hydroxyl group, which deprotonates the phosphate group. Since N1 of PLP is not protonated, the pyridine ring cannot take a quinone-like structure. Therefore, abstraction of the alpha-hydrogen from CA of serine by Lys41 would not occur. However, since the phosphate OH group can act as a general acid to donate the proton to OG of serine, abstraction of the alpha-hydrogen from CA by Lys41 occurs in a concerted fashion [PMID:14596599]. The water produced in this step is considered an intermediate, however it is not necessarily the water which is used in the final spontaneous hydrolysis.
Step 4. Phosphate of PLP deprotonates Lys41, which attacks the PLP in a nucleophilic addition reaction, the secondary amine of the attached substrate reprotonates from the bound Lys41. First step of the transaldimination reaction. In analogy to step 1, we infer that the phosphate group acts as a base in this step.
Step 5. The secondary amine that results from the initial attack initiates an elimination of the covalently bound product, resulting in 2- aminoacrylate and the regenerated PLP cofactor. Final step of the transaldimination reaction. We assume that the base in the previous step is the acid in this step.
Step 6. Hydrolysis of the 2-aminoacrylate enzymatic product into pyruvate and ammonia occurs outside the enzyme active site.
Step 7. Hydrolysis of the 2-aminoacrylate enzymatic product into pyruvate and ammonia occurs outside the enzyme active site.
Chemical components: bimolecular nucleophilic addition, intramolecular nucleophilic addition, enzyme-substrate complex formation, intermediate terminated, native state of cofactor regenerated, bimolecular elimination, overall product formed, native state of enzyme regenerated, enzyme-substrate complex cleavage, unimolecular elimination by the conjugate base, intermediate collapse, dehydration, cofactor used, overall reactant used, intermediate formation, reaction occurs outside the enzyme, proton transfer, intramolecular elimination
References: Crystal Structure of Serine Dehydratase from Rat Liver†,‡ (PMID:14596599); Crystal structure and characterization of a novel L-serine ammonia-lyase from Rhizomucor miehei. (PMID:26367174)

Catalytic residues:
- Cys339 (Cys303 in PDB 1pwh chain A, CATH 3.40.50.1100): electrostatic stabiliser, hydrogen bond donor
- Ala258 (Ala222 in PDB 1pwh chain A, CATH 3.40.50.1100), main-C: electrostatic stabiliser, hydrogen bond acceptor
- Lys41 (Lys41 in PDB 1pwh chain A, CATH 3.40.50.1100): covalently attached, electron pair acceptor, electron pair donor, hydrogen bond acceptor, hydrogen bond donor, nucleofuge, nucleophile, proton acceptor, proton donor
